The Proline-rich Receptor (PrR) Family (TC 8.A.202)
===================================================

Transporter Classification Database family. Class 8: Accessory Factors Involved in Transport; subclass 8.A: Auxiliary transport proteins. 5 transport systems.

8.A.202.1.1  Proline-rich protein 7/transmembrane adapter protein 3 (Prr7) is down-regulated in dendrites of rat hippocampal neurons, and this is necessary for homeostatic synaptic depression (HSD) induced by a chronic increase in network activity resulting from a blockade of inhibitory synaptic transmission by picrotoxin (PTX) (Inouye et al. 2022). Two activity-regulated miRNAs, miR-329-3p and miR-495-3p, inhibit Prr7 mRNA translation and are required for HSD. Prr7 knockdown reduces expression of the synaptic scaffolding protein SPAR, which is rescued by pharmacological inhibition of CDK5, indicating a role of the Prr7 protein in the maintenance of excitatory synapses via protection of SPAR from degradation. Thus, an HSD mechanism is established in which chronic activity leads to miR-329- and miR-495-mediated Prr7 reduction upstream of the CDK5-SPAR pathway (Hrdinka et al. 2011).
  Example: PRR7 of Homo sapiens
  Protein: PRR7 (Q8TB68) - Proline-rich protein 7 - Homo sapiens (Human) - 1 TMS - Cell membrane / Single-pass type III membrane protein

8.A.202.1.2  Pollen-specific leucine-rich repeat extensin-like protein 1 isoform X2 of 273 aas and 0 TMSs.
  Example: Plr1, isoform X2 of Plectropomus leopardus
  Protein: XP_042355292.1 - pollen-specific leucine-rich repeat extensin-like protein 1 isoform X2 - Plectropomus leopardus

8.A.202.1.3  Proline-rich protein 7 isoform X1, Prr7 -X1, of 293 aas and 1 N-terminal TMS.
  Example: Prr7-X1 of Silurus meridionalis
  Protein: KAI5096885.1 - proline-rich protein 7 isoform X1 - Silurus meridionalis - 1 TMS

8.A.202.1.4  Proline-rich protein 7, Prr7, of 292 aas and 1 N-terminal TMS.
  Example: Prr7 of Clupea harengus (Atlantic herring)
  Protein: XP_031428094.1 - proline-rich protein 7 - Clupea harengus - 1 TMS

8.A.202.1.5  Uncharacterized protein of 193 aas and 1 N-terminal TMS.
  Example: UP of Takifugu flavidus (sansaifugu)
  Protein: TWW75268.1 - hypothetical protein D4764_14G0012710 - Takifugu flavidus - 1 TMS